Organism: not recorded

Reactions catalysed:
β-D-Fructose 2-phosphate + Water => D-Fructose + Phosphoric acid

Enzyme or complex: 14 kDa phosphohistidine phosphatase (Phosphohistidine phosphatase 1, Phpt1, UniProt D3ZP47)